A KEGG ortholog group

Functional classification:
* KEGG Orthology (KO) > Not Included in Pathway or Brite > Unclassified: metabolism > Enzymes with EC numbers
* Enzymes > 1. Oxidoreductases > 1.14  Acting on paired donors, with incorporation or reduction of molecular oxygen > 1.14.11  With 2-oxoglutarate as one donor, and incorporation of one atom of oxygen into each donor > 1.14.11.81  this ortholog

Name of this ortholog: (-)-cyclopenine synthase
KEGG ortholog K26347
Symbol: ASQJ
EC: 1.14.11.81

References:
* Ishikawa N et al. Non-heme dioxygenase catalyzes atypical oxidations of 6,7-bicyclic systems to form the 6,6-quinolone core of viridicatin-type fungal alkaloids. Angew Chem Int Ed Engl 53:12880-4 (2014) doi:10.1002/anie.201407920
* Chang WC et al. Mechanistic Investigation of a Non-Heme Iron Enzyme Catalyzed Epoxidation in (-)-4'-Methoxycyclopenin Biosynthesis. J Am Chem Soc 138:10390-3 (2016) doi:10.1021/jacs.6b05400
